Pathway figure: Biosynthetic pathway for tocopherols and tocotrienols in plants
Paper: Analysis of Olive (Olea Europaea L.) Genetic Resources in Relation to the Content of Vitamin E in Virgin Olive Oil. Ana G. Pérez, et al. Antioxidants (Basel). 2019 Aug;8(8):242. PMC6720590, Figure 1

Caption: Biosynthetic pathway for tocopherols and tocotrienols in plants. Abbreviated intermediate metabolites are: hydroxyphenylpyruvate (HPP); phytyl diphosphate (PDP); homogentisate (HGA); geranylgeranyl diphosphate (GGDP); 2-methyl-6-phythylbenzoquinol (MPBQ); 2,3-dimethyl-6-phythylbenzoquinol (DMBQ); 2-methyl-6-geranylgeranylbenzoquinol (MGGBQ); 2,3-dimethyl-6-geranylgeranylbenzoquinol (DMGGBQ). The genes are the following: tyrosine aminotransferase (TAT); geranylgeranyl-diphosphate reductase (GGDR); 4-hydroxyphenylpyruvate dioxygenase (HPPD); homogentisate phytyltransferase (HPT/VTE2); homogentisate geranylgeranyltransferase (HGGT/VTE2-1); 2,3-dimethyl-6-phythylbenzoquinol methyltransferase (MPBQ-MT/VTE3); tocopherol cyclase (VTE1); γ-tocopherol methyltransferase (VTE4).
